RPS29B (SGD:S000002219)
Organism: Saccharomyces cerevisiae S288C
Type: Gene Ontology causal activity model

Annotated activities:
- RPS29B acts in cytoplasmic translation [curator inference: PMID 18782943]
- RPS29B acts causally upstream of or within maturation of SSU-rRNA [mutant phenotype: PMID 40884398]
- RPS29B has structural constituent of ribosome [direct assay: PMID 18782943]
- RPS29B has zinc ion binding [automatically integrated combinatorial: PMID 30358795]
Other statements:
- RPS29B (part of cytosolic small ribosomal subunit) [direct assay: PMID 18782943]